Curated chemical-gene interactions, Comparative Toxicogenomics Database
Organism: organism not stated

The compound results in decreased activity of protein:
- CREB1 (PMID 40819643)

Compound: 666-15 compound (MeSH C000621942)
